Text mining of the figure suggests these Homo sapiens genes: TP53, AKT1, AKT2, PIK3CA, AKT3

Caption: Proposed model of p53 mediated PIK3CA regulation during stress. A. In sensitive cell, cisplatin activates p53 via PTM's (acetylation, phospho‐S15, phospho‐S20 and phospho‐S46) which alters p53 binding preference from binding site 1 to site 3 and 4 present on PIK3CA promoter. Altered p53‐PIK3CA promoter interaction leads to PIK3CA attenuation and subsequently reduced AKT phosphorylation. Under these circumstances, cells experience reduced protein synthesis, survival and proliferation and up‐regulation of apoptotic machinery. B. In contrary, resistant cells in response to cisplatin acquire a ‘sensitive like’ state in terms of p53‐PIK3CA promoter interaction (occupancy only at site 1) and show reduced S15, S20 phosphorylation and acetylation with complete loss of pS46. Such p53‐PIK3CA promoter interaction is insufficient to decrease PIK3CA transcript level hence AKT phosphorylation remain unchanged. Under such condition, cells overcome the damage caused by cisplatin via active PI3K/AKT pathway and adapt an arrested state by down regulating apoptotic machinery.
Paper: p53 Loses grip on PIK3CA expression leading to enhanced cell survival during platinum resistance. Bhushan Thakur, et al. Mol Oncol. 2016 Oct;10(8):1283-1295. PMC5423208, F7
Pathway figure: Proposed model of p53 mediated PIK3CA regulation during stress
